MNXR109985: glycoprotein 2-beta-D-xylosyltransferase

Reaction: UDP (MNXM1102130) + G00179 (MNXM9332) = G00015 (MNXM4136) + UDP-D-xylose (MNXM733447)
Not balanced or not checked.
Compounds:
- UDP (MNXM1102130; keggG:G10619)
- G00179 (MNXM9332; keggG:G00179)
- G00015 (MNXM4136; keggG:G00015)
- UDP-D-xylose (MNXM733447; keggG:G10613)
EC numbers: 2.4.2.38 (glycoprotein 2-beta-D-xylosyltransferase)

The same reaction in each source database:
- KEGG R06016: UDP-D-xylose + G00015 <=> UDP + G00179
